agarotriose (cpd23869) in ModelSEED biochemistry

formula C18H30O15, charge 0, mass 486.0; SMILES OC[C@H]1O[C@@H](O[C@H]2[C@H]3OC[C@@H]2O[C@@H](O[C@@H]2[C@@H](O)[C@H](O)O[C@H](CO)[C@@H]2O)[C@H]3O)[C@H](O)[C@@H](O)[C@H]1O; InChIKey VPMAFOPPEUEPNR-YFARQLEDSA-N

MetaCyc CPD-13432

Formed in:
- H2O [inside] + ATP [inside] + agarotriose [outside] => ADP [inside] + Phosphate [inside] + H+ [inside] + agarotriose [inside] (rxn18529, EC 3.6.3.18)
- H2O + agarohexaose <=> agarotriose + neoagarotriose (rxn22892, EC 3.2.1.158)
- H2O + neoagarotetraose <=> 3,6-anhydro-alpha-L-galactopyranose + agarotriose (rxn22895, EC 3.2.1.159)